Skeletal system morphogenesis enabled by ccdc57 and uts2r3 Drer
Organism: Danio rerio
Type: Gene Ontology causal activity model
Gene products: ccdc57, uts2r3

Activities:
1. activity of ccdc57 [mutant phenotype: PMID 36862758]
   is causally upstream of or within notochord morphogenesis [mutant phenotype: PMID 36862758]
2. activity of uts2r3 [mutant phenotype: PMID 36862758]
   is causally upstream of or within notochord morphogenesis [mutant phenotype: PMID 36862758]
3. activity of ccdc57 [mutant phenotype: PMID 36862758]
   is causally upstream of or within cilium movement [mutant phenotype: PMID 36862758]
4. activity of ccdc57 [mutant phenotype: PMID 36862758]
   is causally upstream of or within establishment of planar polarity [mutant phenotype: PMID 36862758]
5. activity of ccdc57 [mutant phenotype: PMID 36862758]
   is causally upstream of or within epithelial cilium movement involved in extracellular fluid movement [mutant phenotype: PMID 36862758]
6. activity of ccdc57 [mutant phenotype: PMID 36862758]
   is causally upstream of or within central canal development [mutant phenotype: PMID 36862758]
7. activity of ccdc57 [mutant phenotype: PMID 36862758]
   is causally upstream of or within cerebrospinal fluid circulation [mutant phenotype: PMID 36862758]
8. activity of ccdc57 [mutant phenotype: PMID 36862758]
   is causally upstream of or within skeletal system morphogenesis [mutant phenotype: PMID 36862758]
9. activity of uts2r3 [mutant phenotype: PMID 36862758]
   is causally upstream of or within skeletal system morphogenesis [mutant phenotype: PMID 36862758]